Curated chemical-gene interactions, Comparative Toxicogenomics Database
Organism: organism not stated

Interactions in context:
- SRD5A1 protein results in increased chemical synthesis of the compound (PMID 12957225)

Compound: Pregnanolone (MeSH D011280)
